Inhibition, UROD leads to Accumulation, Highly carboxylated porphyrins
Key event relationship 1070, AOP-Wiki
Upstream event: Inhibition, UROD
Downstream event: Accumulation, Highly carboxylated porphyrins

Taxa (evidence): mouse (high), rat (high), human (high), chicken (moderate)
Life stages: Adult (high)
Sex: Unspecific

Part of:
- Aryl hydrocarbon receptor activation leading to uroporphyria (AOP 131)

Description:
Through the normal heme biosynthesis pathway, uroporphyrinogen is converted to coproporphyrinogen by uroporphyrinogen decarboxylase (UROD)[1]. In the event that UROD activity is reduced (due to genetic disorders or chemical inhibition) uroporphyrinogen, and other porphyrinogen substrates of UROD, are preferentially oxidized to highly stable porphyrins by the phase one metabolizing enzyme CYP1A2 (in mammals;CYP1A5 in birds)[2][3][4] . Uroporphyrin and hepta- and hexa-carboxylic acid porphyrins (highly carboxylated porphyrins)[5] accumulate in the liver, kidneys, spleen, skin and blood leading to a heme disorder known as porphyria [6][7].

Weight of evidence:
The WOE for this KER is strong in mammals and Moderate in birds.

Biological plausibility:
Hepatic uroporphyrinogen accumulation versus inhibition of uroporphyrinogen decarboxylase activity from individual mice treated with iron and HCB. Control: ○, Treated: ∆. (Source: Lambrecht, R.W. et al. (1988) Biochem. J. 253 (1), 131-138.)
It is well established that porphyrin accumulation, which is a result of uroporphyrin oxidation (UROX), and UROD inhibition go hand in hand[8]. Because CYP1A2/5 binds a broad range of substrates, significant UROX only occurs when there is an excess of uroporphyrinogen, which occurs when UROD is inhibited. Each of the four acetic acid substituents of porphyrinogen is decarboxylated in sequence with the consequent formation of hepta-, hexa-, and pentacarboxylic porphyrinogens as intermediates[9]. Oxidation of these intermediates results in their corresponding, highly stable porphyrins.

Empirical evidence:
Include consideration of temporal concordance here
A number of studies have demonstrated that increased UROD inhibition results in higher hepatic porphyrin accumulation[10][11][12].

Uncertainties and inconsistencies:
Uroporphyrin accumulation in avian models is less consistently accompanied by decreased UROD activity, and when it does occur, it is less marked than in mammals[13][14]. Although numerous studies show both a decrease in UROD activity and porphyrin accumulation in avian species, Lambrecht et al.[14] reported the accumulation of porphyrins in chicken embryo hepatocytes and Japanese quail liver without a decrease in UROD activity. They also note that the modest reduction in UROD activity (often less than 50%) is not enough to explain the extent of porphyrin accumulation observed and suggests there may be another mechanism at play. Alternatively, the difference between avian and mammals in regard to UROD inhibition may lie in the time-course of the response rather than its mechanism[19].

Quantitative understanding:
Is it known how much change in the first event is needed to impact the second? Are there known modulators of the response-response relationships? Are there models or extrapolation approaches that help describe those relationships?
A reduction in UROD activity of at least 70% is required to achieve a makeable increase in hepatic porphyrins, in mammals.[15][16][17]

Feedback loops:
Induction of CYP1A2 increases its availability and consequently its ability to compete with UROD to oxidize uroporphyrinogen. At least one of these oxidation products is believed to be a competitive inhibitor of UROD. Therefore, UROD inhibition potentiates the oxidation of uroporphyrinogens by CYP1A2 to porphyrins leading to increased porphyrin accumulation and in turn UROD inhibition.

Taxonomic applicability:
Chemical induces porphyrin accumulation has been demonstrated in, rats, mice and chicken[18][4][2]. Human porphyria cutanea tarda is also characterized biochemically by an increase in porphyrinogen oxidation leading to accumulation of porphyrins[15]. The correlation between reduced UROD activity and HCP accumulation in mammals is well defined[15][16][17] but is less consistent in avian models[14].

References:
- ↑ Smith, A. G., Clothier, B., Carthew, P., Childs, N. L., Sinclair, P. R., Nebert, D. W., and Dalton, T. P. (2001) Protection of the Cyp1a2(-/-) null mouse against uroporphyria and hepatic injury following exposure to 2,3,7,8-tetrachlorodibenzo-p-dioxin. Toxicol. Appl. Pharmacol. 173 (2), 89-98.
- ↑ 2.0 2.1 Jacobs, J. M., Sinclair, P. R., Bement, W. J., Lambrecht, R. W., Sinclair, J. F., and Goldstein, J. A. (1989). Oxidation of uroporphyrinogen by methylcholanthrene-induced cytochrome P-450. Essential role of cytochrome P-450d. Biochem. J 258 (1), 247-253.
- ↑ Lambrecht, R. W., Sinclair, P. R., Gorman, N., and Sinclair, J. F. (1992). Uroporphyrinogen oxidation catalyzed by reconstituted cytochrome P450IA2. Arch. Biochem. Biophys. 294 (2), 504-510.
- ↑ 4.0 4.1 Sinclair, P. R., Gorman, N., Walton, H. S., Sinclair, J. F., Lee, C. A., and Rifkind, A. B. (1997). Identification of CYP1A5 as the CYP1A enzyme mainly responsible for uroporphyrinogen oxidation induced by AH receptor ligands in chicken liver and kidney. Drug Metab. Dispos. 25 (7), 779-783.
- ↑ Marks, G. S., Powles, J., Lyon, M., McCluskey, S., Sutherland, E., and Zelt, D. (1987). Patterns of porphyrin accumulation in response to xenobiotics. Parallels between results in chick embryo and rodents. Ann. N. Y. Acad. Sci. 514, 113-127.
- ↑ Frank, J., and Poblete-Gutierrez, P. (2010) Porphyria cutanea tarda--when skin meets liver. Best. Pract. Res. Clin Gastroenterol. 24(5), 735-745.
- ↑ Doss, M., Schermuly, E., and Koss, G. (1976). Hexachlorobenzene porphyria in rats as a model for human chronic hepatic porphyrias. Ann. Clin Res. 8 Suppl 17, 171-181.
- ↑ Smith, A. G., and Elder, G. H. (2010) Complex gene-chemical interactions: hepatic uroporphyria as a paradigm. Chem. Res. Toxicol. 23 (4), 712-723.
- ↑ Elder, G. H., and Roberts, A. G. (1995). Uroporphyrinogen decarboxylase. J Bioenerg. Biomembr. 27 (2), 207-214.
- ↑ Phillips, J. D., Bergonia, H. A., Reilly, C. A., Franklin, M. R., and Kushner, J. P. (2007) A porphomethene inhibitor of uroporphyrinogen decarboxylase causes porphyria cutanea tarda. Proc. Natl. Acad. Sci. U. S. A 104 (12), 5079-5084.
- ↑ Sano, S., Kawanishi, S., and Seki, Y. (1985) Toxicity of polychlorinated biphenyl with special reference to porphyrin metabolism. Environ. Health Perspect. 59, 137-143.
- ↑ Sinclair, P. R., Gorman, N., Trask, H. W., Bement, W. J., Szakacs, J. G., Elder, G. H., Balestra, D., Sinclair, J. F., and Gerhard, G. S. (2003). Uroporphyria caused by ethanol in Hfe(-/-) mice as a model for porphyria cutanea tarda. Hepatology 37 (2), 351-358.
- ↑ James, C. A., and Marks, G. S. (1989). Inhibition of chick embryo hepatic uroporphyrinogen decarboxylase by components of xenobiotic-treated chick embryo hepatocytes in culture. Can. J Physiol Pharmacol. 67 (3), 246-249.
- ↑ 14.0 14.1 14.2 Lambrecht, R. W., Sinclair, P. R., Bement, W. J., Sinclair, J. F., Carpenter, H. M., Buhler, D. R., Urquhart, A. J., and Elder, G. H. (1988) Hepatic uroporphyrin accumulation and uroporphyrinogen decarboxylase activity in cultured chick-embryo hepatocytes and in Japanese quail (Coturnix coturnix japonica) and mice treated with polyhalogenated aromatic compounds. Biochem. J. 253 (1), 131-138.
- ↑ 15.0 15.1 15.2 Caballes F.R., Sendi, H., and Bonkovsky, H. L. (2012). Hepatitis C, porphyria cutanea tarda and liver iron: an update. Liver Int. 32 (6), 880-893.
- ↑ 16.0 16.1 Mylchreest, E., and Charbonneau, M. (1997) Studies on the mechanism of uroporphyrinogen decarboxylase inhibition in hexachlorobenzene-induced porphyria in the female rat. Toxicol. Appl. Pharmacol. 145 (1), 23-33.
- ↑ 17.0 17.1 Seki, Y., Kawanishi, S., and Sano, S. (1987). Mechanism of PCB-induced porphyria and yusho disease. Ann. N. Y. Acad. Sci. 514, 222-234.
- ↑ Nakano, K., Ishizuka, M., Sakamoto, K. Q., and Fujita, S. (2009). Absolute requirement for iron in the development of chemically induced uroporphyria in mice treated with 3-methylcholanthrene and 5-aminolevulinate. Biometals 22 (2), 345-351.
- Lambrecht, R. W., Jacobs, J. M., Sinclair, P. R., & Sinclair, J. F. (1990). Inhibition of uroporphyrinogen decarboxylase activity. The role of cytochrome P-450-mediated uroporphyrinogen oxidation. Biochemical Journal, 269(2), 437-441.